hyodeoxycholate 6-O-(beta-D-glucuronate)(in) + ATP + H2O = hyodeoxycholate 6-O-(beta-D-glucuronate)(out) + ADP + phosphate + H(+)
Rhea reaction RHEA:86939

Left side:
- hyodeoxycholate 6-O-(beta-D-glucuronate) [hyodeoxycholate 6-O-(β-D-glucuronide)(2−)] (inside): CHEBI:136905; formula C30H46O10, charge -2; SMILES C[C@H](CCC(=O)[O-])[C@H]1CC[C@H]2[C@@H]3C[C@H](O[C@@H]4O[C@H](C(=O)[O-])[C@@H](O)[C@H](O)[C@H]4O)[C@@H]4C[C@H](O)CC[C@]4(C)[C@H]3CC[C@]12C
- ATP [ATP(4−)]: CHEBI:30616; formula C10H12N5O13P3, charge -4; SMILES Nc1ncnc2c1ncn2[C@@H]1O[C@H](COP(=O)([O-])OP(=O)([O-])OP(=O)([O-])[O-])[C@@H](O)[C@H]1O
- H2O [water]: CHEBI:15377; formula H2O, charge 0; SMILES O
Right side:
- hyodeoxycholate 6-O-(beta-D-glucuronate) [hyodeoxycholate 6-O-(β-D-glucuronide)(2−)] (outside): CHEBI:136905; formula C30H46O10, charge -2; SMILES C[C@H](CCC(=O)[O-])[C@H]1CC[C@H]2[C@@H]3C[C@H](O[C@@H]4O[C@H](C(=O)[O-])[C@@H](O)[C@H](O)[C@H]4O)[C@@H]4C[C@H](O)CC[C@]4(C)[C@H]3CC[C@]12C
- ADP [ADP(3−)]: CHEBI:456216; formula C10H12N5O10P2, charge -3; SMILES Nc1ncnc2c1ncn2[C@@H]1O[C@H](COP(=O)([O-])OP(=O)([O-])[O-])[C@@H](O)[C@H]1O
- phosphate [hydrogenphosphate]: CHEBI:43474; formula HO4P, charge -2; SMILES O=P([O-])([O-])O
- H(+) [hydron]: CHEBI:15378; formula H, charge 1; SMILES [H+]
Reaction SMILES (left to right): [H][C@@]12C[C@H](O[C@@H]3O[C@H](C(=O)[O-])[C@@H](O)[C@H](O)[C@H]3O)[C@]3([H])C[C@H](O)CC[C@]3(C)[C@@]1([H])CC[C@@]1(C)[C@@]2([H])CC[C@]1([H])[C@H](C)CCC(=O)[O-].NC1=NC=NC2=C1N=CN2[C@@H]1O[C@H](COP(=O)([O-])OP(=O)([O-])OP(=O)([O-])[O-])[C@@H](O)[C@H]1O.[H]O[H]>>[H][C@@]12C[C@H](O[C@@H]3O[C@H](C(=O)[O-])[C@@H](O)[C@H](O)[C@H]3O)[C@]3([H])C[C@H](O)CC[C@]3(C)[C@@]1([H])CC[C@@]1(C)[C@@]2([H])CC[C@]1([H])[C@H](C)CCC(=O)[O-].NC1=NC=NC2=C1N=CN2[C@@H]1O[C@H](COP(=O)([O-])OP(=O)([O-])[O-])[C@@H](O)[C@H]1O.O=P([O-])([O-])O.[H+]
Status: approved, transport across a membrane, chemically balanced.
Specific form of: a beta-D-glucuronoside(in) + ATP + H2O = a beta-D-glucuronoside(out) + ADP + phosphate + H(+) (RHEA:86935)

Enzymes curated in Swiss-Prot (6 proteins, 6 organisms):
- Homo sapiens (Human): ABCC1, ATP-binding cassette sub-family C member 1 (P33527; physiological direction left-to-right; experimental; PMID:8640791)
- Bos taurus (Bovine): ABCC1, ATP-binding cassette sub-family C member 1 (Q8HXQ5; physiological direction left-to-right; by similarity)
- Canis lupus familiaris (Dog) (Canis familiaris): ABCC1, ATP-binding cassette sub-family C member 1 (Q6UR05; physiological direction left-to-right; by similarity)
- Macaca fascicularis (Crab-eating macaque) (Cynomolgus monkey): ABCC1, ATP-binding cassette sub-family C member 1 (Q864R9; physiological direction left-to-right; by similarity)
- Mus musculus (Mouse): Abcc1, ATP-binding cassette sub-family C member 1 (O35379; physiological direction left-to-right; by similarity)
- Rattus norvegicus (Rat): Abcc1, ATP-binding cassette sub-family C member 1 (Q8CG09; physiological direction left-to-right; by similarity)

Literature: PMID:8640791
